Reaction: Periplasmic O antigen group O:59 repeat unit on undecaprenyl diphosphate carrier (MNXM1094379) [side 1] = Periplasmic O antigen group O:59 repeat unit on undecaprenyl diphosphate carrier (MNXM1094379) [side 2]
Mass and charge balanced. Transport between compartments.

The same reaction in each source database:
- BiGG: Periplasmic O antigen group O:59 repeat unit on undecaprenyl diphosphate carrier [periplasm] = Periplasmic O antigen group O:59 repeat unit on undecaprenyl diphosphate carrier [cytosol]

Names: O antigen group O:59 flippase

Source identifiers: BiGG OA59F
MetaNetX MNXR160055
